Pathway figure: Purine salvage pathway of Leishmania species
Paper: Drug targets in Leishmania. Bhavna Chawla, et al. J Parasit Dis. 2010 Apr;34(1):1-13. PMC3081701, F3
Candidate Homo sapiens genes, from OCR of the figure and alias matching: EMP2, NT5C2, WDTC1, MFAP1, BRAP

Caption: Purine salvage pathway of Leishmania species. The enzymes involved in salvage of purines are (1) phosphoribosyltransferase (2) adenine deaminase (3) guanine deaminase (4) adenosine deaminase (5) nucleoside kinase (6) nucleotidase (7) AMP deaminase (8) AMP kinase (9) GMP kinase (10) IMP dehydrogenase (11) GMP synthetase (12) GMP reductase. AMP adenosine monophosphate; ADP adenosine diphosphate; IMP inosine monophosphate; XMP xanthine monophosphate; GMP guanosine monophosphate; GDP guanosine diphosphate
